SOAT1, sterol O-acyltransferase 1 (Homo sapiens)

Lipid-related gene in the LIPID MAPS Proteome Database (LMP000054). Gene ID 6646. UniProt P35610.

Synonyms: ACACT; ACAT; ACAT-1; ACAT1; SOAT; STAT
Alternate names: sterol O-acyltransferase 1; acyl-coenzyme A:cholesterol acyltransferase 1; sterol O-acyltransferase (acyl-Coenzyme A: cholesterol acyltransferase) 1
Map Location: 1q25
EC Number: 2.3.1.26
Summary: The protein encoded by this gene belongs to the acyltransferase family. It is located in the endoplasmic reticulum, and catalyzes the formation of fatty acid-cholesterol esters. This gene has been implicated in the formation of beta-amyloid and atherosclerotic plaques by controlling the equilibrium between free cholesterol and cytoplasmic cholesteryl esters. Alternatively spliced transcript variants have been found for this gene. [provided by RefSeq, Nov 2011]
Catalytic Activity: Acyl-CoA + cholesterol = CoA + cholesterol ester.
Function: Catalyzes the formation of fatty acid-cholesterol esters, which are less soluble in membranes than cholesterol. Plays a role in lipoprotein assembly and dietary cholesterol absorption. In addition to its acyltransferase activity, it may act as a ligase.
Induction: Highly activated by the presence of cholesterol.
Similarity: Belongs to the membrane-bound acyltransferase family. Sterol o-acyltransferase subfamily.
Subcellular Location: Endoplasmic reticulum membrane ; Multi-pass membrane protein .
Subunit: May form homo- or heterodimers. Interacts with UBIAD1.
KEGG pathways: Steroid biosynthesis
GO function: cholesterol binding (IDA); cholesterol O-acyltransferase activity (IDA); fatty-acyl-CoA binding (IDA); sterol O-acyltransferase activity (IMP)
GO process: cholesterol efflux (IMP); cholesterol esterification (IDA); cholesterol homeostasis (TAS); cholesterol metabolic process (IDA); cholesterol storage (IMP); macrophage derived foam cell differentiation (IMP); positive regulation of amyloid precursor protein biosynthetic process (IMP); very-low-density lipoprotein particle assembly (IMP)
GO component: endoplasmic reticulum (IDA); endoplasmic reticulum membrane (IDA); integral component of membrane (IEA); membrane (IDA)
Domains: Membrane bound O-acyl transferase, MBOAT; Sterol O-acyltransferase, ACAT/DAG/ARE types